Relations of Homo sapiens FAR2P2 in Comparative Toxicogenomics Database, through Pathway Commons
Gene-to-gene relations here were derived automatically, often by joining two papers through a shared chemical. They need not mean that one gene acts on the other.

FAR2P2 has its expression controlled by NOG [PMID 27188386].
FAR2P2 is affected by 17beta-hydroxy-5alpha-androstan-3-one [PMID 29581250]; Lactic Acid [PMID 30851411]; acrylamide [PMID 32763439]; dorsomorphin [PMID 27188386]; phenylmercury acetate [PMID 26272509, 27188386].